Ortholog: glyoxal/methylglyoxal oxidase
KEGG ortholog K20929
Symbol: GLX
EC: 1.2.3.15

[Functional classification]
  KEGG Orthology (KO) > Not Included in Pathway or Brite > Unclassified: metabolism > Enzymes with EC numbers
  Enzymes > 1. Oxidoreductases > 1.2  Acting on the aldehyde or oxo group of donors > 1.2.3  With oxygen as acceptor > 1.2.3.15  (methyl)glyoxal oxidase

[Cross-references]
  GO: 0046569

[References]
  Kersten PJ and Cullen D. Cloning and characterization of cDNA encoding glyoxal oxidase, a H2O2-producing enzyme from the lignin-degrading basidiomycete Phanerochaete chrysosporium. Proc Natl Acad Sci U S A 90:7411-3 (1993) PMID:8346264
